MNXR140086: hydroxylamine:oxygen oxidoreductase

Reaction: nitrite (MNXM107) [side 1] + 5 H(+) (MNXM1) [side 2] + 4 a reduced c-type cytochrome (MNXM731959) [side 2] = 4 an oxidized c-type cytochrome (MNXM230) [side 2] + hydroxylamine (MNXM730229) [side 1] + H2O (WATER) [side 1]
Mass and charge balanced. Transport between compartments.
Compounds:
- nitrite (MNXM107; chebi:16301), NO2, charge -1, SMILES O=N[O-]
- H(+) (MNXM1; mnx:PROTON), H, charge 1, SMILES [H+]
- a reduced c-type cytochrome (MNXM731959; metacycM:Cytochromes-C-Reduced), C34H32FeN4O4S2*2, charge -2, SMILES [*]SC(C)C1=C(C)C2=CC3=C(C(C)S[*])C(C)=C4C=C5C(C)=C(CCC(=O)[O-])C6=[N+]5[Fe-2]5(N7C(=CC1=[N+]25)C(C)=C(CCC(=O)[O-])C7=C6)N43
- an oxidized c-type cytochrome (MNXM230; metacycM:Cytochromes-C-Oxidized), C34H32FeN4O4S2*2, charge -1, SMILES [*]SC(C)C1=C(C)C2=CC3=C(C(C)S[*])C(C)=C4C=C5C(C)=C(CCC(=O)[O-])C6=[N+]5[Fe-]5(N7C(=CC1=[N+]25)C(C)=C(CCC(=O)[O-])C7=C6)N43
- hydroxylamine (MNXM730229; chebi:15429), H3NO, charge 0, SMILES [H]ON([H])[H]
- H2O (WATER; mnx:WATER), H2O, charge 0, SMILES [H]O[H]
EC numbers: 1.7.2.6 (hydroxylamine dehydrogenase)

The same reaction in each source database:
- MetaCyc HAONITRO-RXN (hydroxylamine:oxygen oxidoreductase): 4 an oxidized c-type cytochrome [outside] + H2O [inside] + hydroxylamine [inside] => 4 a reduced c-type cytochrome [outside] + 5 H+ [inside] + nitrite [inside]
